4-hydroxyestrone
organism not stated, Comparative Toxicogenomics Database, MeSH C026418

Interactions in context:
- [CYP1B1 protein results in increased hydroxylation of Estrone] which results in increased chemical synthesis of 4-hydroxyestrone (PMID 28985473)
- [[CYP1B1 protein results in increased hydroxylation of Estrone] which results in increased chemical synthesis of 4-hydroxyestrone] which results in increased abundance of 4-hydroxyestrone-4-methyl ether (PMID 28985473)
